Curated chemical-gene interactions, Comparative Toxicogenomics Database
Organism: Homo sapiens

The compound results in decreased activity of protein:
- ALAD (PMID 8687997)
- IMPDH2 (PMID 11370715)

Interactions in context:
- [the compound co-treated with Chlorpropham] results in increased expression of CYP3A4 mRNA (PMID 25028461)
- [the compound co-treated with Chlorpropham] results in increased activity of NR1I2 protein (PMID 25028461)

Compound: Maleic Hydrazide (MeSH D008300)
